Cd2ap mouse PMID:24218450
GO-CAM causal activity model. Organism: Mus musculus.
Gene products: Cd2ap

Activities:
1. activity of Cd2ap [mutant phenotype: PMID 24218450]
   occurs in: plasmacytoid dendritic cell [PMID 24218450]
   is causally upstream of or within cell migration [mutant phenotype: PMID 24218450]
2. activity of Cd2ap [mutant phenotype: PMID 24218450]
   occurs in: plasmacytoid dendritic cell [PMID 24218450]
   is causally upstream of or within actin filament polymerization [mutant phenotype: PMID 24218450]
3. activity of Cd2ap [mutant phenotype: PMID 24218450]
   is causally upstream of or within lymph node development [mutant phenotype: PMID 24218450]